SNX33 (Homo sapiens): relations recorded in Comparative Toxicogenomics Database
Pathway Commons computed the links between genes from records about chemicals. Many just mean that two genes share a chemical or a treatment in the cited papers.

SNX33 has its expression controlled by NOG [PMID 27188386]; PPARA [PMID 19710929].
SNX33 is affected by 17beta-estradiol [PMID 31614463]; 4,4'-sulfonyldiphenol [PMID 31601247]; CGP 52608 [PMID 28238834]; FR900359 [PMID 37730182]; N(alpha)-methyl-L-tryptophan [PMID 31054353]; caffeine [PMID 35688186]; calcitriol [PMID 21592394]; cisplatin [PMID 27392435]; copper(II) sulfate [PMID 19549813]; coumarin [PMID 35688186]; dioxygen [PMID 26516004]; dorsomorphin [PMID 27188386]; doxorubicin [PMID 29803840]; pirinixic acid [PMID 19710929]; potassium chromate [PMID 22714537]; sunitinib [PMID 31533062]; testosterone [PMID 21592394]; urethane [PMID 28818685]; valproic acid [PMID 23179753, 25979313, 26272509, 27188386].
SNX33 is in a complex with RORA.